Kinase: CDKL5 (cyclin dependent kinase like 5)
Organism: Homo sapiens
Source: PhosphoSitePlus kinase-substrate dataset
Notation: residue and position, then seven residues on each side, with modifiable residues in lower case

Substrates (24):
- CDKL5 (cyclin dependent kinase like 5): Y171 NNANytEyVATRWYR in Pkinase (in vivo and in vitro); T169 EGNNANytEyVATRW in Pkinase (in vitro)
- CEP131 (centrosomal protein 131): S35 PVSRRPGsAATTkPI (in vivo and in vitro)
- CLSPN (claspin): S1246 FEAIRPGsAQQVKTG (in vivo)
- DLG5 (discs large MAGUK scaffold protein 5): S1115 QKRRRPKsAPSFRPK (in vivo)
- ELOA (elongin A): S311 EENRRPPsGDNAREK (in vivo and in vitro)
- EP400 (E1A binding protein p400): S729 sPVNRPssAtNkALs (in vivo and in vitro)
- HNRNPF (heterogeneous nuclear ribonucleoprotein F): T215 GPyDrPGtArryIGI (in vivo)
- LRRC4C (leucine rich repeat containing 4C): S631 PLLIRMNsKDNVQET (in vivo and in vitro)
- MAP1A (microtubule associated protein 1A): S900 GtIsPtssLEEDKGF (in vivo)
- MAP1S (microtubule associated protein 1S): S900 DrAsRPLsARsEPsE (in vivo and in vitro)
- MAPRE2 (microtubule associated protein RP/EB family member 2): S223 stPsRPssAkRASSS (in vivo)
- MPLKIP (M-phase specific PLK1 interacting protein): S40 GGGPrPPsPrDGyGs (in vivo)
- PHF23 (PHD finger protein 23): S400 RLGGPPKsGEP____ (in vivo)
- PPP1R26 (protein phosphatase 1 regulatory subunit 26): T606 GGHVRPStPKKMQEV in PPP1R26_N (in vivo)
- RBMX (RNA binding motif protein X-linked): S261 DyPsrGysDrDGyGR (in vivo)
- RPL13 (ribosomal protein L13): S52 RIAPRPAsGPIRPIV in Ribosomal_L13e (in vivo)
- SMTN (smoothelin): S139 LYSGRPNsGSREDSK (in vivo)
- TCOF1 (treacle ribosome biogenesis factor 1): S801 PAAARAPsAKGtISA in Treacle (in vivo)
- TNRC18 (trinucleotide repeat containing 18): S660 RDPERPEsAkAFGRE (in vivo)
- VIRMA (vir like m6A methyltransferase associated): S1759 LPPLRPLsSTGYRPs (in vivo)
- YLPM1 (YLP motif containing 1): S1089 GLVrPGssREKVPGG (in vivo); S1088 rGLVrPGssREKVPG (in vivo)
- ZC3H14 (zinc finger CCCH-type containing 14): T734 LkWIRPQtsE_____ (in vivo)
- ZKSCAN8 (zinc finger with KRAB and SCAN domains 8): S141 DILGRPVsARVHGHR (in vivo)
- ZNF592 (zinc finger protein 592): S1100 NHLKRPVsGVGDAPG (in vivo)
